Pyridoxine 5'-phosphate biosynthesis in Gluconobacter oxydans (strain 621H) (Gluconobacter suboxydans)

Class: Cofactor biosynthesis

Sub-pathway: pyridoxine 5'-phosphate from D-erythrose 4-phosphate
Step 4 of 5: 4-hydroxythreonine-4-phosphate dehydrogenase, gene pdxA (GOX2240), UniProt Q5FNS3, EC 1.1.1.262
  4-(phosphooxy)-L-threonine + NAD(+) = 3-amino-2-oxopropyl phosphate + CO2 + NADH [RHEA:32275]
  Cofactors: Zn(2+), Mg(2+), Co(2+)
  Location: Cytoplasm
  Function: Catalyzes the NAD(P)-dependent oxidation of 4-(phosphooxy)-L-threonine (HTP) into 2-amino-3-oxo-4-(phosphooxy)butyric acid which spontaneously decarboxylates to form 3-amino-2-oxopropyl phosphate (AHAP).
  Evidence for the pathway: by sequence model
Step 5 of 5: Pyridoxine 5'-phosphate synthase, gene pdxJ (GOX2241), UniProt Q5FNS2, EC 2.6.99.2
  3-amino-2-oxopropyl phosphate + 1-deoxy-D-xylulose 5-phosphate = pyridoxine 5'-phosphate + phosphate + 2 H2O + H(+) [RHEA:15265]
  Location: Cytoplasm
  Function: Catalyzes the complicated ring closure reaction between the two acyclic compounds 1-deoxy-D-xylulose-5-phosphate (DXP) and 3-amino-2-oxopropyl phosphate (1-amino-acetone-3-phosphate or AAP) to form pyridoxine 5'-phosphate (PNP) and inorganic phosphate.
  Evidence for the pathway: by sequence model
